Protein complexes predicted from mass spectrometry experiments, hu.MAP 3.0, confidence level 1 of 6 (1 is the highest)
Organism: Homo sapiens

Complex 03320.1: PALS1, CRB3
Complex 03321.1: CSNK1A1, CSNK1A1L, ZDBF2
Complex 03322.1: KSR1, TTF2
Complex 03323.1: SNAPC2, SNAPC1, SNAPC4, SNAPC3
Complex 03324.1: EIF5B, PRRC2A, G3BP1, GIGYF2, TMA16, LSG1
Complex 03325.1: GAS7, DST, NCKIPSD
Complex 03326.1: DOCK3, HS3ST4
Complex 03327.1: PEPD, CD40, SLC7A2, NBEAL2
Complex 03328.1: ZSCAN26, KYAT3
Complex 03329.1: ZNF732, MCEE
Complex 03330.1: USP32, IPO4
Complex 03331.1: PDE6D, INPP5E
Complex 03332.1: PIP, USP53
Complex 03333.1: UBE4B, UBL7
Complex 03334.1: MSL1, MSL2
Complex 03335.1: SH2D1A, TSLIG1
Complex 03336.1: FAM168A, WBP2
Complex 03337.1: CLDN10, WDR73
Complex 03338.1: LILRB2, LILRB4, RNF145
Complex 03339.1: PRKCD, EBI3
Complex 03340.1: FBXW11, NUDC
Complex 03341.1: HYKK, IFRD1, ZNF292, GYPA, SMG1, EVA1A
Complex 03342.1: PRMT5, FARP2, CIRBP, WDR77, RIOK1, COPRS, RBFOX1
Complex 03343.1: NPC1, DIPK1A, DIPK1B
Complex 03344.1: ZNF225, ZNF221
Complex 03345.1: HNRNPH1, HNRNPH2
Complex 03346.1: WARS1, LMAN2L
Complex 03347.1: GBA1, SCARB2
Complex 03348.1: P47929, EPPK1, KIR3DS1
Complex 03349.1: FTH1, NCOA4
Complex 03350.1: BCL2L11, BAX, BAK1, BBC3
Complex 03351.1: PMM2, PMM1
Complex 03352.1: NME6, PIGY, RCC1L
Complex 03353.1: ITM2A, HOGA1, KLHL36, PACRG
Complex 03354.1: TRIM21, UIMC1
Complex 03355.1: PRKCH, PRKCE
Complex 03356.1: ACSM1, SLC22A16, SLC38A12, GBP5
Complex 03357.1: ACACB, OR52H1
Complex 03358.1: PEX19, C3orf18
Complex 03359.1: GPR65, CYGB
